Pathway: ADP-L-glycero-beta-D-manno-heptose biosynthesis
Organism: Halorhodospira halophila (strain DSM 244 / SL1) (Ectothiorhodospira halophila (strain DSM 244 / SL1))

Class: Nucleotide-sugar biosynthesis

Sub-pathway: ADP-L-glycero-beta-D-manno-heptose from D-glycero-beta-D-manno-heptose 7-phosphate
Step 1 of 4: Bifunctional protein HldE, gene hldE (Hhal_2261), UniProt A1WZB3, EC 2.7.1.167, 2.7.7.70
  D-glycero-beta-D-manno-heptose 7-phosphate + ATP = D-glycero-beta-D-manno-heptose 1,7-bisphosphate + ADP + H(+) [RHEA:27473]
  D-glycero-beta-D-manno-heptose 1-phosphate + ATP + H(+) = ADP-D-glycero-beta-D-manno-heptose + diphosphate [RHEA:27465]
  Evidence for the pathway: by sequence model
Step 3 of 4: Bifunctional protein HldE, gene hldE (Hhal_2261), UniProt A1WZB3, EC 2.7.1.167, 2.7.7.70
  D-glycero-beta-D-manno-heptose 7-phosphate + ATP = D-glycero-beta-D-manno-heptose 1,7-bisphosphate + ADP + H(+) [RHEA:27473]
  D-glycero-beta-D-manno-heptose 1-phosphate + ATP + H(+) = ADP-D-glycero-beta-D-manno-heptose + diphosphate [RHEA:27465]
  Function: Catalyzes the phosphorylation of D-glycero-D-manno-heptose 7-phosphate at the C-1 position to selectively form D-glycero-beta-D-manno-heptose-1,7-bisphosphate.
  Function: Catalyzes the ADP transfer from ATP to D-glycero-beta-D-manno-heptose 1-phosphate, yielding ADP-D-glycero-beta-D-manno-heptose.
  Evidence for the pathway: by sequence model
